High Glucose-Induced Repression of RAR/RXR In Cardiomyocytes is Mediated Through Oxidative Stress/JNK Signaling
High Glucose-Induced Repression of RAR/RXR In Cardiomyocytes is Mediated Through Oxidative Stress/JNK Signaling. Amar Bahadur Singh, et al. J Cell Physiol. ;227(6):2632-2644. PMC3258345, F9

The relationship between high glucose, oxidative stress and impaired RAR/RXR signaling are proposed. Retinoic acid, through activation of RAR/RXR-mediated signaling, inhibits intracellular oxidative stress and the JNK pathway, protecting cardiomyocytes from HG-induced apoptosis. High glucose promotes oxidative stress, which leads to activation of the JNK pathway and degradation of RAR/RXR, resulting in repression of RAR/RXR signaling. Impaired RAR/RXR signaling further potentiates intracellular oxidative stress and activation of JNK-mediated apoptotic signaling.

Possible Homo sapiens genes, matched automatically to the figure's text: RXRA, RARB, RXRB, RXRG, MAPK10, MAPK9, RARG, RARA, MAPK8
